# (9Z,12Z)-octadeca-9,12-dienoyl-[glycerolipid],ferrocytochrome b5:oxygen oxidoreductase (15,16 cis-dehydrogenating)
KEGG reaction R12416

[Equation]
Linoleoyl-[glycerolipid] + 2 Ferrocytochrome b5 + Oxygen + 2 H+ <=> alpha-Linolenoyl-[glycerolipid] + 2 Ferricytochrome b5 + 2 H2O

[Compounds]
- H2O (C00001, H2O)
- Oxygen (C00007, O2)
- H+ (C00080, H)
- Ferricytochrome b5 (C00996)
- Ferrocytochrome b5 (C00999)
- Linoleoyl-[glycerolipid] (C21529, C18H31OR)
- alpha-Linolenoyl-[glycerolipid] (C21531, C18H29OR)

[Substrate-product pairs]
- Linoleoyl-[glycerolipid] / alpha-Linolenoyl-[glycerolipid] (RC00917)

[Enzymes]
- acyl-lipid omega-3 desaturase (cytochrome b5) (EC 1.14.19.25)
